ROCK2 (Rho-associated, coiled-coil containing protein kinase 2)
Signalling relations curated in SPIKE. Organism: Homo sapiens.

Member of: ROCK1/2 (family)
Upstream: MIR138 inhibits (-) ROCK2 by mrna stability [Jiang 2010, PMID 20232393]
Upstream: mir-124a inhibits (-) ROCK2 by translational regulation [Zheng 2011, PMID 21672940]
Upstream: RHOA activates (+) ROCK2 by physical interaction [Singh 2001, PMID 11350930]
Upstream: ATM regulates (effect not stated) ROCK2 by phosphorylation [Matsuoka 2007, PMID 17525332]
Interacts with: IKBKE (Y2H) [PMID 17145710, 17353931]; PPP1R14B [PMID 17022978]; STK16 (Y2H) [PMID 17145710, 17353931]